# SNARE complex (Stx2, Snap25, Vamp2)

Organism: Rattus norvegicus
Source: CORUM
Cell line: brain
Purification: coimmunoprecipitation
Reference: PMID 15975093

SNARE (N-ethylmaleimide-sensitive factor attachment protein receptor) complexes are responsible for membrane fusion in the secretory pathway.

Subunits (3):
- Stx2 (syntaxin 2): Syntaxin-2 
- Snap25 (synaptosome associated protein 25): Synaptosomal-associated protein 25
- Vamp2 (vesicle-associated membrane protein 2): Vesicle-associated membrane protein 2

Functions: vesicle fusion; synaptic vesicle transport; synaptic vesicle exocytosis
